Organism: Agrobacterium fabrum (strain C58 / ATCC 33970) (Agrobacterium tumefaciens (strain C58))

Sub-pathway: sn-glycerol 3-phosphate from glycerol
Step 1 of 1: Glycerol kinase, gene glpK (Atu3890), UniProt Q8U940, EC 2.7.1.30
  glycerol + ATP = sn-glycerol 3-phosphate + ADP + H(+) [RHEA:21644]
  Regulation: Inhibited by fructose 1,6-bisphosphate (FBP).
  Evidence for the pathway: by sequence model

Pathway: glycerol degradation via glycerol kinase pathway (polyol metabolism) in Agrobacterium fabrum (strain C58 / ATCC 33970) (Agrobacterium tumefaciens (strain C58)).
